Possible Homo sapiens genes, matched automatically to the figure's text: CDC42, ST11, TPK1

Caption: Signal transduction cascades regulating pseudohyphal differentiation in S. cerevisae. Two parallel signaling cascades regulating filamentous growth are depicted: a nutrient-sensing cAMP-PKA pathway, and the MAP kinase cascade. AC, adenylylcyclase.
Paper: Signal Transduction Cascades Regulating Fungal  Development and Virulence. Klaus B. Lengeler, et al. Microbiol Mol Biol Rev. 2000 Dec;64(4):746-785. PMC99013, F3
Pathway figure: Signal transduction cascades regulating pseudohyphal differentiation in S
